M4 Regulation of the Basal Ganglia
Roles of the M4 Acetylcholine Receptor in the Basal Ganglia and the Treatment of Movement Disorders. M.S. Moehle, et al. Mov Disord. ;34(8):1089-1099. PMC6699902, F2

(A) In the striatum, M4 has multiple actions on the circuitry of the BG. On cortical and thalamic inputs into the striatum, activation of presynaptic M4 on these terminals can decrease glutamate release and promote long-term depression in the striatum. This change in glutamatergic drive occurs on direct and indirect pathway spiny projection neurons (SPNs). M4 activation specifically on D1-SPNs causes the release of an endocannabinoid, likely 2-AG, (purple circles), which acts on cannabinoid receptor 2 (CB 2) receptors on SNc dopaminergic terminals to induce a sustained inhibition of DA release. The effects of decreased DA release from direct pathway SPNs modulating indirect pathway SPNs remains unclear. M4 activation on cholinergic interneurons is suggested to decrease tonic firing and ACh release, however, no studies have directly examined this using selective pharmacological or genetic tools. (B) In the SNr, M4 decreases GABA release probability from D1-SPNs onto GABAergic cells of the SNr. This likely occurs through D1DR and M4 having competing actions on adenylate cyclase (AC), cAMP production, and downstream cAMP signaling. Additionally, this M4 mediated inhibition of D1DR signaling in D1-SPN terminals occurs tonically. However, it remains unclear whether this is caused by tonic activity of the M4 receptor, or tonic release of ACh from cholinergic cells of the PPN.
